Causal activity model. Organism: Mus musculus.

1. activity of Lrit3 [mutant phenotype: PMID 25997951]
   occurs in: cone retinal bipolar cell [PMID 25997951]
   is causally upstream of or within synapse assembly involved in innervation [mutant phenotype: PMID 25997951]
2. activity of Lrit3 [mutant phenotype: PMID 25997951]
   is causally upstream of or within intracellular protein localization [mutant phenotype: PMID 25997951]
3. activity of Trpm1 [direct assay: PMID 25997951]
   occurs in: dendrite [PMID 25997951]
4. activity of Trpm1 [direct assay: PMID 25997951]
   occurs in: cell tip [PMID 25997951]
5. activity of Trpm1 [direct assay: PMID 25997951]
   occurs in: bipolar neuron [PMID 25997951]
6. activity of Lrit3 [direct assay: PMID 25997951]
   occurs in: retina outer plexiform layer [PMID 25997951]
7. activity of Grm6 [direct assay: PMID 25997951]
   occurs in: retina outer plexiform layer [PMID 25997951]
8. activity of Grm6 [direct assay: PMID 25997951]
   occurs in: dendrite [PMID 25997951]
9. activity of Grm6 [direct assay: PMID 25997951]
   occurs in: bipolar neuron [PMID 25997951]
10. activity of Grm6 [direct assay: PMID 25997951]
   occurs in: cell tip [PMID 25997951]
11. activity of Gpr179 [direct assay: PMID 25997951]
   occurs in: bipolar neuron [PMID 25997951]
12. activity of Gpr179 [direct assay: PMID 25997951]
   occurs in: cell tip [PMID 25997951]
13. activity of Gpr179 [direct assay: PMID 25997951]
   occurs in: dendrite [PMID 25997951]
14. activity of Rgs7 [direct assay: PMID 25997951]
   occurs in: bipolar neuron [PMID 25997951]
15. activity of Rgs7 [direct assay: PMID 25997951]
   occurs in: cell tip [PMID 25997951]
16. activity of Rgs7 [direct assay: PMID 25997951]
   occurs in: dendrite [PMID 25997951]
17. activity of Rgs11 [direct assay: PMID 25997951]
   occurs in: bipolar neuron [PMID 25997951]
18. activity of Rgs11 [direct assay: PMID 25997951]
   occurs in: cell tip [PMID 25997951]
19. activity of Rgs11 [direct assay: PMID 25997951]
   occurs in: dendrite [PMID 25997951]
20. activity of Gnb5 [direct assay: PMID 25997951]
   occurs in: dendrite [PMID 25997951]
21. activity of Gnb5 [direct assay: PMID 25997951]
   occurs in: cell tip [PMID 25997951]
22. activity of Gnb5 [direct assay: PMID 25997951]
   occurs in: bipolar neuron [PMID 25997951]
23. activity of Lrit3 [direct assay: PMID 25997951]
   occurs in: dendrite [PMID 25997951]
24. activity of Lrit3 [direct assay: PMID 25997951]
   occurs in: cell tip [PMID 25997951]
25. activity of Lrit3 [direct assay: PMID 25997951]
   occurs in: bipolar neuron [PMID 25997951]

Gene products: Gnb5, Gpr179, Grm6, Lrit3, Rgs11, Rgs7, Trpm1

Model: Lrit3, Trpm1, Grm6, Rgs11, Gpr179, Rgs7, Gnb5 mouse PMID:25997951